Curated chemical-gene interactions, Comparative Toxicogenomics Database
Organism: Ctenopharyngodon idella

The compound results in decreased activity of protein:
- DIO1, DIO2 (PMID 25778693)

The compound results in decreased expression of mRNA:
- DIO1, DIO2 (PMID 25778693)

The compound results in increased activity of protein:
- DIO3 (PMID 25778693)

The compound results in increased expression of mRNA:
- DIO3 (PMID 25778693)

Compound: cyanoginosin LR (MeSH C057862)
